Protein complexes predicted from mass spectrometry experiments, hu.MAP 3.0, confidence level 3 of 6 (1 is the highest)
Organism: Homo sapiens

Complex 08320.1: SYNJ1, AP2A2, AP2A1, EPS15, AP2S1, AP1S1, AP2B1, FCHO2, AP1B1, CLINT1, RALBP1, ITSN1, AAK1, AAGAB, ARFGAP1, NECAP1, REPS2, STON2, AP2M1, REPS1, CCDC32, NECAP2, ITSN2, EPS15L1
Complex 08321.1: EML1, EML2, RNF19B, NEK9, EML4
Complex 08322.1: CTDSPL2, PDIK1L
Complex 08323.1: ACVR1B, ACVR2B
Complex 08324.1: RLN2, ACTN3, GPBP1
Complex 08325.1: RPA2, RPA1, RPA3, RPA4, RPAIN, HMCES
Complex 08326.1: PRRC2A, G3BP1, CAPRIN1
Complex 08327.1: PIAS2, FGF12, FAM193A, RTF1, FGF11, GPATCH2
Complex 08328.1: ANXA8, LCN2, NDRG2
Complex 08329.1: CACNB1, CACNB2, CBARP, RBMXL3
Complex 08330.1: ORMDL2, ORMDL3, SLC5A5
Complex 08331.1: NAT2, DNAH7, STARD7
Complex 08332.1: HSD17B1, IL5RA, SEMA3B, OLFML2A, RTN4RL2
Complex 08333.1: TNRC6C, AGO2, AGO1
Complex 08334.1: ZNF320, ZNF354A, CCNDBP1, RPLP0, ZFP62
Complex 08335.1: WDHD1, DGKA, ABR, GRB7, RINL, USP48, EEF1AKMT3, EYA3, DCUN1D5, PSD3, SMARCAL1, ZC3H7B, WNK2
Complex 08336.1: WASL, ARHGEF10L
Complex 08337.1: TMEM53, LDAF1
Complex 08338.1: RBMS1, PUM1, SZRD1, PUM2, UPF1
Complex 08339.1: CHCHD2P9, ZNF593, ADCY6, CSRP2, PKDCC, ZNF100, NEUROG2, SPHK2, NEUROG3
Complex 08340.1: KIF1C, KIF1A, C19orf47, KIF13B
Complex 08341.1: SH2B2, IRF6, NMT2, TJP3, PRPS2, PRPSAP1, ELF2, TRIM7, ACSS2
Complex 08342.1: PPP1R3D, AMY2A, GYS1, GYG1, GBE1, PPP1R3B
Complex 08343.1: PRRG1, NEDD4, STXBP4, HECW1, ILDR1, ARRDC1, TMEM252, TMEM171, WBP1, NEDD4L, FAIM2, PRRG4, CUEDC1, WWOX, HECW2
Complex 08344.1: MAGOH, MAGOHB, PNN, RBM8A
Complex 08345.1: TMF1, TRIP11, KXD1, BEGAIN, CEP250, PSMC3IP
Complex 08346.1: EIF4A1, EIF4A2, IBA57, IBTK
Complex 08347.1: MVD, TMEM165, COA3
Complex 08348.1: KCNK16, SLC12A9
Complex 08349.1: MTRF1, SCHIP1, MTMR2
Complex 08350.1: LAMTOR5, LAMTOR4, SMYD5, LAMTOR1, RRAGA, RPTOR, SLC38A9, RRAGC, RRAGD, LAMTOR3, LAMTOR2
Complex 08351.1: MGST3, MTCH1
Complex 08352.1: EPHB1, MALL, FBXO34
Complex 08353.1: RNF19B, WDR11
Complex 08354.1: COL3A1, COL6A3, COL4A4, LAIR2, COL17A1
Complex 08355.1: GALC, TRMT11
Complex 08356.1: KCNC4, RHBDD3
Complex 08357.1: CD9, ACSM3, LRIG3, PARG, SPSB4, SPSB1, LRIG1, TTC1, SIK2, PCDH18, SH2B1, SACS, CDC14A
Complex 08358.1: IFITM3, GPR119
Complex 08359.1: NT5DC3, GRPEL2, NT5DC2
